Glycerol degradation via glycerol kinase pathway in Paraburkholderia phymatum (strain DSM 17167 / CIP 108236 / LMG 21445 / STM815) (Burkholderia phymatum)

Class: Polyol metabolism

Sub-pathway: sn-glycerol 3-phosphate from glycerol
Step 1 of 1: Glycerol kinase, gene glpK (Bphy_0419), UniProt B2JD95, EC 2.7.1.30
  glycerol + ATP = sn-glycerol 3-phosphate + ADP + H(+) [RHEA:21644]
  Regulation: Inhibited by fructose 1,6-bisphosphate (FBP).
  Evidence for the pathway: by sequence model
